MNXR167092: aflatoxin B synthase

Reaction: 2 reduced [NADPH--hemoprotein reductase] + 8-O-methylsterigmatocystin + 2 O2 = 2 oxidized [NADPH--hemoprotein reductase] + CO2 + methanol + aflatoxin B1 + H2O
Not balanced or not checked.
Compounds:
- reduced [NADPH--hemoprotein reductase] (MNXM1090405; rheaG:11964)
- 8-O-methylsterigmatocystin (MNXM3522; chebi:18171), C19H14O6, charge 0, SMILES COC1=C2C(=O)C3=C(OC)C=C4O[C@H]5OC=C[C@H]5C4=C3OC2=CC=C1
- O2 (MNXM735438; chebi:15379), O2, charge 0, SMILES O=O
- oxidized [NADPH--hemoprotein reductase] (MNXM1090406; rheaG:11965)
- CO2 (MNXM13; chebi:16526), CO2, charge 0, SMILES O=C=O
- methanol (MNXM729799; chebi:17790), CH4O, charge 0, SMILES [H]OC([H])([H])[H]
- aflatoxin B1 (MNXM735258; chebi:2504), C17H12O6, charge 0, SMILES COC1=C2C3=C(C(=O)CC3)C(=O)OC2=C2C(=C1)O[C@H]1OC=C[C@@H]21
- H2O (WATER; mnx:WATER), H2O, charge 0, SMILES [H]O[H]
EC numbers: 1.14.14.117 (aflatoxin B synthase)

The same reaction in each source database:
- Rhea 35759: 8-O-methylsterigmatocystin + 2 reduced [NADPH--hemoprotein reductase] + 2 O2 = aflatoxin B1 + methanol + 2 oxidized [NADPH--hemoprotein reductase] + CO2 + H2O + 2 H(+)
